Organism: Mus musculus

Receptors in cell-cell communication lists:
Nr1h4 (Bile acid receptor): listed by MEBOCOST; metabolite nuclear receptor; PMID 20615454

Ligand: Chenodeoxycholic acid